Pathway figure: Reaction catalyzed by KAPA synthase
Paper: Biotin Synthesis in Plants. The First Committed Step of the Pathway Is Catalyzed by a Cytosolic 7-Keto-8-Aminopelargonic Acid Synthase. Violaine Pinon, et al. Plant Physiol. 2005 Dec;139(4):1666-1676. PMC1310550, F1
